A glycan

## Properties
Mass: 636.6
Composition: (Glc)3 (LAraf)1

This glycan is (Glc)3 (LAraf)1.
KEGG glycan G07849

## Cross-references
CCSD
GlyTouCan: G02970WT
JCGGDB: JCGG-STR013516
